G0S2
Organism: Homo sapiens
Identifier: P27469
Protein name: G0/G1 switch protein 2

Regulation collected from pathway and interaction resources:
1. NFKB1 complex induces transcription of G0S2 [ExTRI, HTRI; PMID 18226221, 19706769]
2. NFKB1+NFKB2 complex induces transcription of G0S2 [ExTRI, HTRI; PMID 18226221, 19706769]
3. NFKB1+REL complex induces transcription of G0S2 [ExTRI, HTRI; PMID 18226221, 19706769]
4. NFKB1+RELA complex induces transcription of G0S2 [ExTRI, HTRI; PMID 18226221, 19706769]
5. NFKB1+RELB complex induces transcription of G0S2 [ExTRI, HTRI; PMID 18226221, 19706769]
6. NFKB2 complex induces transcription of G0S2 [ExTRI, HTRI; PMID 18226221, 19706769]
7. NFKB2+REL complex induces transcription of G0S2 [ExTRI, HTRI; PMID 18226221, 19706769]
8. NFKB2+RELA complex induces transcription of G0S2 [ExTRI, HTRI; PMID 18226221, 19706769]
9. NFKB2+RELB complex induces transcription of G0S2 [ExTRI, HTRI; PMID 18226221, 19706769]
10. PPARA (Peroxisome proliferator-activated receptor alpha) induces transcription of G0S2 [ExTRI, NTNU.Curated, TRRUST, DoRothEA confidence D; PMID 16086669, 20110263]
11. REL complex induces transcription of G0S2 [ExTRI, HTRI; PMID 18226221, 19706769]
12. RELA complex induces transcription of G0S2 [ExTRI, HTRI; PMID 18226221, 19706769]
13. RELA+RELB complex induces transcription of G0S2 [ExTRI, HTRI; PMID 18226221, 19706769]
14. RELB complex induces transcription of G0S2 [ExTRI, HTRI; PMID 18226221, 19706769]
15. REL+RELA complex induces transcription of G0S2 [ExTRI, HTRI; PMID 18226221, 19706769]
16. REL+RELB complex induces transcription of G0S2 [ExTRI, HTRI; PMID 18226221, 19706769]
17. E2F4 (Transcription factor E2F4) regulates transcription of G0S2 [HTRIdb; PMID 17531812]
18. FOXP3 (Forkhead box protein P3) regulates transcription of G0S2 [HTRIdb; PMID 20554955]
19. NCOR1 (Nuclear receptor corepressor 1) represses transcription of G0S2 [TRRUST; PMID 23098689]
20. RARA (Retinoic acid receptor alpha) induces transcription of G0S2 [HTRI, HTRIdb, DoRothEA confidence D; PMID 21310893]
21. RELA (Transcription factor p65) induces transcription of G0S2 [HTRI, HTRIdb, DoRothEA confidence D; PMID 18226221]

Intercellular roles and location: intracellular, transmembrane, transmembrane predicted